Mannose-1-phosphate guanyltransferase beta (gene GMPPB, UniProt Q2YDJ9, BMDBP01119)

Organism: Bos taurus
Type: enzyme
EC: 2.7.7.13
General function: Cell wall/membrane/envelope biogenesis
Specific function: Catalyzes the formation of GDP-mannose, an essential precursor of glycan moieties of glycoproteins and glycolipids.

Reactions:
Guanosine triphosphate + D-Mannose 1-phosphate => Guanosine diphosphate mannose + Pyrophosphate

Pathways:
Fructose and Mannose Degradation (SMP0087197); GDP-alpha-D-mannose biosynthesis; GDP-alpha-D-mannose from alpha-D-mannose 1-phosphate (GTP route): step 1/1; Nucleotide-sugar biosynthesis

Associated metabolites:
Pyrophosphate; Guanosine diphosphate mannose; D-Mannose 1-phosphate